A drug

Properties:
- Formula: C18H21N2O5S. K
- Exact mass: 416.0808
- Mol weight: 416.53

Efficacy:
- Antibacterial, Cell wall biosynthesis inhibitor

Targets:
- penicillin binding protein

Pathways of the targets:
- Peptidoglycan biosynthesis (ko00550)

Interactions:
- Drug interaction

Class:
- Antibacterial
- DG01710  beta-Lactam antibiotic
- DG01713  Penicillin skeleton group
- DG01480  Penicillin
- DG01778  beta-Lactamase sensitive penicillin

This drug is Propicillin potassium (JAN).
KEGG drug D01649

Classification:
- Anatomical Therapeutic Chemical (ATC) classification > J ANTIINFECTIVES FOR SYSTEMIC USE > J01 ANTIBACTERIALS FOR SYSTEMIC USE > J01C BETA-LACTAM ANTIBACTERIALS, PENICILLINS > J01CE Beta-lactamase sensitive penicillins > J01CE03 Propicillin
- Drug groups > Antibacterial > DG01710  beta-Lactam antibiotic > DG01713  Penicillin skeleton group > DG01480  Penicillin > DG00536  Propicillin
- Drug groups > Antibacterial > DG01778  beta-Lactamase sensitive penicillin > DG00536  Propicillin
- Antimicrobials > Antibacterials > Cell wall biosynthesis inhibitor, beta-lactam > beta-Lactamase sensitive penicillin

Comment:
- Same as: C13110
- ATC code: J01CE03
- Chemical structure group: DG00536

Cross-references:
- CAS: 1245-44-9
- PubChem: 7848712
- ChEBI: 32062
- LigandBox: D01649
- J-GLOBAL: J8.776I
